Organism: Escherichia coli K-12 MG1655
Source: CoryneRegNet 7

Activated targets (77):
Operon starting at b2208
  - ccmB (b2200), cytochrome c maturation protein B: experimental (RegulonDB)
  - ccmE (b2197), periplasmic heme chaperone: experimental (RegulonDB)
  - ccmA (b2201), cytochrome c maturation protein A: experimental (RegulonDB)
  - napD (b2207), NapA signal peptide-binding chaperone NapD: experimental (RegulonDB)
  - napB (b2203), periplasmic nitrate reductase cytochrome c550 protein: experimental (RegulonDB)
  - ccmG (b2195), thiol:disulfide oxidoreductase CcmG: experimental (RegulonDB)
  - ccmH (b2194), holocytochrome c synthase CcmH component: experimental (RegulonDB)
  - ccmD (b2198), cytochrome c maturation protein D: experimental (RegulonDB)
  - ccmF (b2196), holocytochrome c synthase CcmF component: experimental (RegulonDB)
  - ccmC (b2199), cytochrome c maturation protein C: experimental (RegulonDB)
  - napF (b2208), ferredoxin-type protein: experimental (RegulonDB)
  - napA (b2206), periplasmic nitrate reductase subunit NapA: experimental (RegulonDB)
  - napC (b2202), periplasmic nitrate reductase cytochrome c protein: experimental (RegulonDB)
  - napG (b2205), ferredoxin-type protein NapG: experimental (RegulonDB)
  - napH (b2204), ferredoxin-type protein NapH: experimental (RegulonDB)
Operon starting at b2826
  - ppdA (b2826), prepilin-type N-terminal cleavage/methylation domain-containing protein PpdA: experimental (RegulonDB)
  - ygdB (b2824), DUF2509 domain-containing protein YgdB: experimental (RegulonDB)
  - recC (b2822), exodeoxyribonuclease V subunit RecC: experimental (RegulonDB)
  - ppdB (b2825), prepilin-type N-terminal cleavage/methylation domain-containing protein PpdB: experimental (RegulonDB)
  - ppdC (b2823), prepilin-type N-terminal cleavage/methylation domain-containing protein PpdC: experimental (RegulonDB)
Operon starting at b1072
  - flgM (b1071), anti-sigma factor for FliA (sigma(28)): experimental (RegulonDB)
  - flgA (b1072), flagellar basal body P-ring formation protein FlgA: site CAACGGCATAAATAGCG and GTTTATTCCGCCGATAA, experimental (RegulonDB)
  - flgN (b1070), flagellar biosynthesis protein FlgN: experimental (RegulonDB)
Operon starting at b1938
  - fliG (b1939), flagellar motor switch protein FliG: experimental (RegulonDB)
  - fliF (b1938), flagellar basal-body MS-ring and collar protein: site GGTTTATTGGCGGATAG and CAAAGGCGCTAAATAGCA, experimental (RegulonDB)
  - fliH (b1940), flagellar biosynthesis protein FliH: experimental (RegulonDB)
  - fliI (b1941), flagellar export ATPase FliI: experimental (RegulonDB)
  - fliJ (b1942), flagellar biosynthesis protein FliJ: experimental (RegulonDB)
  - fliK (b1943), flagellar hook-length control protein: experimental (RegulonDB)
Operon starting at b1082
  - flgK (b1082), flagellar hook-filament junction protein 1: experimental (RegulonDB)
  - flgL (b1083), flagellar hook-filament junction protein 2: experimental (RegulonDB)
Operon starting at b2241
  - glpA (b2241), anaerobic glycerol-3-phosphate dehydrogenase subunit A: experimental (RegulonDB)
  - glpB (b2242), anaerobic glycerol-3-phosphate dehydrogenase subunit B: experimental (RegulonDB)
  - glpC (b2243), anaerobic glycerol-3-phosphate dehydrogenase subunit C: experimental (RegulonDB)
Operon starting at b2713
  - hypF (b2712), carbamoyl--: experimental (RegulonDB)
  - hydN (b2713), putative electron transport protein HydN: experimental (RegulonDB)
Operon starting at b4070
  - nrfC (b4072), putative menaquinol-cytochrome c reductase 4Fe-4S subunit: experimental (RegulonDB)
  - nrfB (b4071), periplasmic nitrite reductase penta-heme c-type cytochrome: experimental (RegulonDB)
  - nrfD (b4073), putative menaquinol-cytochrome c reductase subunit NrfD: experimental (RegulonDB)
  - nrfF (b4075), putative formate-dependent nitrite reductase complex subunit NrfF: experimental (RegulonDB)
  - nrfG (b4076), putative formate-dependent nitrite reductase complex subunit NrfG: experimental (RegulonDB)
  - nrfA (b4070), cytochrome c552 nitrite reductase: experimental (RegulonDB)
  - nrfE (b4074), putative cytochrome c-type biogenesis protein NrfE: experimental (RegulonDB)
Operon starting at b0655
  - gltK (b0653), glutamate/aspartate ABC transporter membrane subunit GltK: experimental (RegulonDB)
  - gltL (b0652), glutamate/aspartate ABC transporter ATP binding subunit: experimental (RegulonDB)
  - gltJ (b0654), glutamate/aspartate ABC transporter membrane subunit GltJ: experimental (RegulonDB)
  - gltI (b0655), glutamate/aspartate ABC transporter periplasmic binding protein: site GCCTATTTAGACCGTTT and AAATGCCTTGAATCAGCC, experimental (RegulonDB)
Operon starting at b1073
  - flgB (b1073), flagellar basal-body rod protein FlgB: site CAACGGCATAAATAGCG and GCGTTTATTCCGCCGAT, experimental (RegulonDB)
  - flgJ (b1081), putative peptidoglycan hydrolase FlgJ: experimental (RegulonDB)
  - flgE (b1076), flagellar hook protein FlgE: experimental (RegulonDB)
  - flgC (b1074), flagellar basal-body rod protein FlgC: experimental (RegulonDB)
  - flgH (b1079), flagellar L-ring protein: experimental (RegulonDB)
  - flgD (b1075), flagellar biosynthesis, initiation of hook assembly: experimental (RegulonDB)
  - flgF (b1077), flagellar basal-body rod protein FlgF: experimental (RegulonDB)
  - flgG (b1078), flagellar basal-body rod protein FlgG: experimental (RegulonDB)
  - flgI (b1080), flagellar P-ring protein: experimental (RegulonDB)
Operon starting at b1880
  - flhB (b1880), flagellar biosynthesis protein FlhB: site CGGGATTTAGGGCTTTTG and CAATGGTTTGAGTAAGG, experimental (RegulonDB)
  - flhE (b1878), flagellar protein FlhE: experimental (RegulonDB)
  - flhA (b1879), flagellar biosynthesis protein FlhA: experimental (RegulonDB)
Operon starting at b1944
  - fliR (b1950), flagellar biosynthesis protein FliR: experimental (RegulonDB)
  - fliL (b1944), flagellar protein FliL: site TAACGTCAGAGGTAGCA and GTCTTTTCCCCGCTTTG, experimental (RegulonDB)
  - fliP (b1948), flagellar biosynthesis protein FliP: experimental (RegulonDB)
  - fliQ (b1949), flagellar biosynthesis protein FliQ: experimental (RegulonDB)
  - fliM (b1945), flagellar motor switch protein FliM: experimental (RegulonDB)
  - fliN (b1946), flagellar motor switch protein FliN: experimental (RegulonDB)
  - fliO (b1947), flagellar biosynthesis protein FliO: experimental (RegulonDB)
- fliE (b1937), flagellar protein FliE: site TGCTATTTAGCGCCTTTG and CTATCCGCCAATAAACC, experimental (RegulonDB)
Operon starting at b1922
  - fliZ (b1921), DNA-binding transcriptional regulator FliZ: experimental (RegulonDB)
  - fliA (b1922), RNA polymerase sigma factor FliA: site TAATCGGACGATTAGTG and GGTTATTTGGGGGTTAC, experimental (RegulonDB)
  - tcyJ (b1920), cystine ABC transporter periplasmic binding protein: experimental (RegulonDB)
Operon starting at b1924
  - fliS (b1925), flagellar biosynthesis protein FliS: experimental (RegulonDB)
  - fliD (b1924), flagellar filament capping protein: site TAGTCGCCGAAATACTC and CCTTATTCCCGCTATTA, experimental (RegulonDB)
  - fliT (b1926), flagellar biosynthesis protein FliT: experimental (RegulonDB)
Operon starting at b2736
  - ygbK (b2737), putative 3-oxo-tetronate kinase YgbK: experimental (RegulonDB)
- pdeH (b3525), cyclic di-GMP phosphodiesterase PdeH: experimental (RegulonDB)
- ycgR (b1194), flagellar brake protein YcgR: experimental (RegulonDB)
- yecR (b1904), lipoprotein YecR: site GATGGCAAGAAATAGCG and GTCTTTTCCGGCCATTG, experimental (RegulonDB)

Repressed targets (4):
- mdh (b3236), malate dehydrogenase: experimental (RegulonDB)
Operon starting at b2150
  - mglB (b2150), D-galactose/methyl-galactoside ABC transporter periplasmic binding protein: experimental (RegulonDB)
  - mglC (b2148), D-galactose/methyl-galactoside ABC transporter membrane subunit: experimental (RegulonDB)
  - mglA (b2149), D-galactose/methyl-galactoside ABC transporter ATP binding subunit: experimental (RegulonDB)

Regulon: flhD regulon
Regulator gene: b1892, DNA-binding transcriptional dual regulator FlhD
